Caption: External aggressors increase ROS production in the skin, which induces downstream MAPK signaling pathways, leading to an activation of NF-κB and AP-1. Activation of the NF-κB pathway induces the expression of MMPs, COX-2, and IL-6, among others. This leads to an increase in inflammatory processes and activates proteases that weaken the structure of the skin. Activation of the HH pathway through the involvement of GLI1 increases apoptosis and leads to an imbalance between keratinocyte proliferation and differentiation.
Paper: Protective Effects of Melatonin on the Skin: Future Perspectives. Iryna Rusanova, et al. Int J Mol Sci. 2019 Oct;20(19):4948. PMC6802208, F3
Pathway figure: External aggressors increase ROS production in the skin, which induces downstream MAPK signaling pathways, leading to an activation of NFKB and AP-1
